Pathway: 1-deoxy-D-xylulose 5-phosphate biosynthesis
Organism: Histophilus somni (strain 129Pt) (Haemophilus somnus)

Class: Metabolic intermediate biosynthesis

Sub-pathway: 1-deoxy-D-xylulose 5-phosphate from D-glyceraldehyde 3-phosphate and pyruvate
Step 1 of 1: 1-deoxy-D-xylulose-5-phosphate synthase, gene dxs (HS_0905), UniProt Q0I3G1, EC 2.2.1.7
  D-glyceraldehyde 3-phosphate + pyruvate + H(+) = 1-deoxy-D-xylulose 5-phosphate + CO2 [RHEA:12605]
  Cofactors: Mg(2+), thiamine diphosphate
  Evidence for the pathway: by sequence model
